PCTP
Organism: Homo sapiens

Complexes listed under this subunit:
PCTP x2 [PDB; PDB:1ln3, PDB:1ln2]